Pathway figure: Synthesis of Selected Unnatural Sugar Nucleotides for Biotechnological Applications
Paper: Synthesis of Selected Unnatural Sugar Nucleotides for Biotechnological Applications. Meng Qiao, et al. Crit Rev Biotechnol. ;41(1):47-62. PMC7891891, F14

Caption: Metabolic labeling of Arabidopsis N-linked glycans with Ac4GlcNAz. Panel I shows Ac4GlcNAz is fed to Arabidopsis seedlings grown in liquid medium and incorporated into N-linked glycans through the GlcNAc salvage pathway. Panel II shows the mechanism of exogenous Ac4GlcNAz conversion into UDP-GlcNAz. Reproduced from ref . Copyright 2016 John Wiley & Sons, Inc. GNK, GlcNAc kinase; PAGM, phosphoacetylglucosamine mutase.
